Pathway figure: PLDs dysregulated in cancer progression
Paper: Phospholipase D: emerging therapeutic targets in signaling, metabolism, and immune-oncology. Lin Tang, et al. Cell Commun Signal. 2026;24(NA). PMC12837048, F6
Possible Homo sapiens genes, matched automatically to the figure's text: PLD1, PLD2, MTOR, PLD6, PLD3, CDH2, CDH1, PLD4

Caption: PLDs dysregulated in cancer progression. PLDs dysregulation impacts multiple hallmarks of cancer. Proliferation: PLD1 and PLD2 promote proliferation by activating various oncogenic signaling pathways (e.g., mTOR, Akt, NF-κB). PLD6 facilitates proliferation by hydrolyzing mitochondrial membrane phospholipids to maintain mitochondrial homeostasis. In contrast, PLD3 acts as a tumor suppressor in breast cancer by inducing cell cycle arrest. Metastasis: PLD1 and PLD2 primarily enhance the epithelial-mesenchymal transition (EMT) program. Additionally, PLD2 promotes metastasis by regulating the extracellular delivery of MT1-MMP. Metabolic Reprogramming: PLDs contribute to lipid metabolic rewiring, primarily by generating free fatty acids. PLD3 and PLD4 modulate lysophosphatidic acid levels, influencing downstream tumor metabolic pathways. Therapy Resistance: Upregulation of PLD1 and PLD2 expression is implicated in resistance to various chemotherapeutic agents. Immunomodulation: Context-dependent roles are observed, elevated PLDs expression in immune-activated cells (e.g., CD8+ T cells, NK cells, M1 macrophages) may promote anti-tumor immunity, whereas increased PLDs expression in tumor cells can suppress it
